3,7,4'-Tri-O-methylquercetin
KEGG compound C04444
Also called: 3',5-Dihydroxy-3,4',7-trimethoxyflavone

## Properties
Formula: C18H16O7
Exact mass: 344.0896
Mol weight: 344.31

## Reactions
S-Adenosyl-L-methionine + 3,7-Di-O-methylquercetin <=> S-Adenosyl-L-homocysteine + 3,7,4'-Tri-O-methylquercetin (R03456, EC 2.1.1.83)

## Pathways
Flavone and flavonol biosynthesis (map00944)
Biosynthesis of secondary metabolites (map01110)

## Classification
Lipids > PK  Polyketides > PK12 Flavonoids > PK1211 Flavones and Flavonols
Phytochemical compounds > Flavonoids > Flavonoids > Flavonols

## Cross-references
PubChem: 7073
LIPIDMAPS: LMPK12112762
KNApSAcK: C00004647
NIKKAJI: J11.536C
